MNXR147743: long-chain-acyl-ethyl-ester acylhydrolase

Reaction: ethanol (MNXM1108092) + Long-chain fatty acid (MNXM726858) = Long-chain-fatty-acyl ethyl ester (MNXM732089) + H2O (WATER)
Not balanced or not checked.
Compounds:
- ethanol (MNXM1108092; chebi:16236), C2H6O, charge 0, SMILES CCO
- Long-chain fatty acid (MNXM726858; keggC:C00638), C3H5O2*, charge 0, SMILES [*]CCC(=O)O
- Long-chain-fatty-acyl ethyl ester (MNXM732089; keggC:C04202), C3H5O2*, charge 0, SMILES [*]C(=O)OCC
- H2O (WATER; mnx:WATER), H2O, charge 0, SMILES [H]O[H]
EC numbers: 3.1.1.67 (fatty-acyl-ethyl-ester synthase)

The same reaction in each source database:
- KEGG R02682 (long-chain-acyl-ethyl-ester acylhydrolase): Long-chain-fatty-acyl ethyl ester + H2O <=> Long-chain fatty acid + Ethanol
